Type: protein
Organism: Homo sapiens

Targets:
- [this protein] down-regulates PEA15 by binding. PMID 15328349
- [this protein] down-regulates XIAP by binding. PMID 11583623

Regulator: HTRA2
Identifier: O43464
Protein name: Serine protease HTRA2, mitochondrial